A human gene variant entry

Variations
mutations; OmimVar: 300247

Networks
TGFB signaling (nt06507)

Diseases
Ovarian dysgenesis (H00599)

Name of this variant: BMP15 mutation
KEGG variant 9210v1, Homo sapiens
Type: Loss of function
Gene: BMP15  bone morphogenetic protein 15

References
Ledig S et al. BMP15 mutations in XX gonadal dysgenesis and premature ovarian failure. Am J Obstet Gynecol 198:84.e1-5 (2008) PMID:17826728
